anthracenylmethyl homospermidine
Mus musculus, Comparative Toxicogenomics Database, MeSH C529696

Anthracenylmethyl homospermidine results in decreased activity of:
- Casp3, Casp9 (PMID 19595733)

Anthracenylmethyl homospermidine results in increased expression of protein:
- Bax (PMID 19595733)

Anthracenylmethyl homospermidine results in decreased expression of protein:
- Bcl2 (PMID 19595733)

Effects on cell and tissue processes:
- Acetylcysteine inhibits the reaction [anthracenylmethyl homospermidine results in increased apoptotic process], in Skin, Cell Line, Tumor (PMID 19595733)
- anthracenylmethyl homospermidine results in increased apoptotic process, in Skin, Cell Line, Tumor (PMID 19595733)
- anthracenylmethyl homospermidine results in increased response to oxidative stress, in Skin, Cell Line, Tumor (PMID 19595733)
